hsa-miR-3646
Mus musculus, miRTarBase

Content: experimentally tested microRNA to target interactions; genes are those of the organism named

Weak evidence from HITS-CLIP聽, PMID 24038734 (1):
- Eid1 (EP300 interacting inhibitor of differentiation 1)
